Organism: Bos taurus
Type: enzyme
General function: Secondary metabolites biosynthesis, transport and catabolism

Associated metabolites:
Heme

Protein: Cytochrome P450, family 2, subfamily C, polypeptide 87 (gene CYP2C87, UniProt Q3SZK5, BMDBP01487)